Pathway figure: Toward more efficient ergothioneine production using the fungal ergothioneine biosynthetic pathway
Paper: Toward more efficient ergothioneine production using the fungal ergothioneine biosynthetic pathway. Zhihui Chen, et al. Microb Cell Fact. 2022;21:76. PMC9077841, F2

Caption: The biosynthetic pathway of ergothioneine (ERG) and the domain prediction of Tregt1 and Tregt2. A Conserved domain predictions of Tregt1 (NCBI Reference Sequence: XP_006968620) and Tregt2 (NCBI Reference Sequence: XP_006968735) from T. reesei. B The biosynthetic pathway of ERG in Neurospora crassa (solid arrow) and Mycobacterium smegmatis (dashed arrow). The ERG biosynthesis in N. crassa requires only two main enzymes (Egt1 and Egt2) while in M. smegmatis, a gene cluster egtABCDE is responsible for ERG biosynthesis. Egt1 is a bifunctional enzyme that catalyzes the first two steps: the addition of three methyl groups in l-histidine to form hercynine, and the formation of C–S bond between l-cysteine (l-Cys) and hercynine to form hercynylcysteine sulfoxide. M. smegmatis sulfoxide synthase utilizes γ-glutamylcysteine (γGC) but not cysteine as sulfur donor. l-Met, l-methionine; SAM, S-adenosylmethionine; l-Cys, l-cysteine; l-Glu, l-glutamic acid
